RHEA:45452: N-tetradecanoylethanolamine + H2O = tetradecanoate + ethanolamine

Left side:
- N-tetradecanoylethanolamine [N-(tetradecanoyl)ethanolamine]: CHEBI:85262; formula C16H33NO2, charge 0; SMILES CCCCCCCCCCCCCC(=O)NCCO
- H2O [water]: CHEBI:15377; formula H2O, charge 0; SMILES O
Right side:
- tetradecanoate: CHEBI:30807; formula C14H27O2, charge -1; SMILES CCCCCCCCCCCCCC(=O)[O-]
- ethanolamine [ethanolaminium(1+)]: CHEBI:57603; formula C2H8NO, charge 1; SMILES [NH3+]CCO
Reaction SMILES (left to right): CCCCCCCCCCCCCC(=O)NCCO.[H]O[H]>>CCCCCCCCCCCCCC(=O)[O-].[NH3+]CCO
Status: approved, chemically balanced.
Gene Ontology function: GO:0047412 N-(long-chain-acyl)ethanolamine deacylase activity
Specific form of: an N-(long-chain fatty acyl)ethanolamine + H2O = a long-chain fatty acid + ethanolamine (RHEA:17505)

Enzymes curated in Swiss-Prot (6 proteins, 6 organisms):
- Arabidopsis thaliana (Mouse-ear cress): FAAH, Fatty acid amide hydrolase (Q7XJJ7; physiological direction left-to-right; experimental; PMID:12824167)
- Homo sapiens (Human): NAAA, N-acylethanolamine-hydrolyzing acid amidase (Q02083; physiological direction left-to-right; experimental; PMID:15655246)
- Cavia porcellus (Guinea pig): NAAA, N-acylethanolamine-hydrolyzing acid amidase (H0VCJ6; physiological direction left-to-right; by similarity)
- Mus musculus (Mouse): Naaa, N-acylethanolamine-hydrolyzing acid amidase (Q9D7V9; physiological direction left-to-right; by similarity)
- Oryctolagus cuniculus (Rabbit): NAAA, N-acylethanolamine-hydrolyzing acid amidase (G1T7U7; physiological direction left-to-right; by similarity)
- Rattus norvegicus (Rat): Naaa, N-acylethanolamine-hydrolyzing acid amidase (Q5KTC7; physiological direction left-to-right; by similarity)

Literature: PMID:12824167, PMID:15655246
